potassium bromate
Cricetulus griseus, Comparative Toxicogenomics Database, MeSH C019536

Effects on cell and tissue processes:
- potassium bromate results in increased DNA catabolic process, endonucleolytic, in Lung, Cell Line (PMID 36932276)
- [potassium bromate results in increased DNA catabolic process, endonucleolytic] which results in increased DNA repair, in Lung, Cell Line (PMID 36932276)
